N-(2-(1,1'-bicyclopropyl)-2-ylphenyl)-3-(difluoromethyl)-1-methyl-1H-pyrazole-4-carboxamide
Homo sapiens, Comparative Toxicogenomics Database, MeSH C583365

N-(2-(1,1'-bicyclopropyl)-2-ylphenyl)-3-(difluoromethyl)-1-methyl-1H-pyrazole-4-carboxamide results in increased activity of protein:
- NR1I2, NR1I3 (PMID 29244179)
